Protein complexes predicted from mass spectrometry experiments, hu.MAP 3.0, confidence level 1 of 6 (1 is the highest)
Organism: Homo sapiens

Complex 00080.1: RGS2, PTPN13
Complex 00081.1: XKRX, PRRT2, FAM234A
Complex 00082.1: EIF4E1B, EIF4E, EIF4EBP1
Complex 00083.1: DDX42, IFI27L1, ORC6
Complex 00084.1: TNFRSF9, TLCD3A, COX16
Complex 00085.1: KCNIP4, KCNIP2, KCNIP1, KCNIP3
Complex 00086.1: CALR3, Q9BXT5
Complex 00087.1: RAP2A, RAP2B, TRMT6
Complex 00088.1: ARL4A, ALDH7A1, ARL4D
Complex 00089.1: RAC2, DOCK1, DOCK4, ELMO1, DOCK2, ELMO3, ELMO2
Complex 00090.1: CENPA, HJURP
Complex 00091.1: FAM76B, CCDC34
Complex 00092.1: GZMB, CMA1
Complex 00093.1: NKAP, ZCCHC17
Complex 00094.1: DHX16, GPKOW
Complex 00095.1: MICU2, MICU1
Complex 00096.1: GSTA1, GSTA2, GSTA3, GSTA5, GIN1
Complex 00097.1: EPX, ARL17A, TMEM74
Complex 00098.1: RTCA, IL22RA2
Complex 00099.1: PPFIBP2, C14orf93
Complex 00100.1: ACTA2, LRRC20
Complex 00101.1: BCAS1, GGN
Complex 00102.1: P4HA2, CPSF4, P4HB, P4HA1, CSTF2, CSTF1, CPSF1, CSTF3, FIP1L1, WDR33, CPSF2, CPSF3
Complex 00103.1: EPB41, EPB41L3
Complex 00104.1: HEPACAM2, IL20RA, CYB5R1
Complex 00105.1: ABHD2, LAMP5
Complex 00106.1: CAMKK1, LPIN2, LPIN3
Complex 00107.1: CYP24A1, SUSD4, CBR4, HSD17B8, MOCOS
Complex 00108.1: CEACAM6, RHBDD1
Complex 00109.1: AMIGO3, GTPBP8
Complex 00110.1: IGLL5, IGLL1
Complex 00111.1: BIRC5, CDCA8
Complex 00112.1: PITPNM1, OSBP, SLC22A15, VAPA
Complex 00113.1: PDE8A, PDE8B
Complex 00114.1: MT-ATP8, TAS2R14
Complex 00115.1: HIRA, UBN2, CDAN1, IPO4, TONSL, UBN1, ASF1B, TLK1, ASF1A, CDIN1, CABIN1
Complex 00116.1: TOMM70, DCAF4L1
Complex 00117.1: DEK, PDAP1, RTRAF
Complex 00118.1: TUBB2A, MADD
Complex 00119.1: CD4, MDFIC
